iMM904: Arabinose Metabolism
Organism: Saccharomyces cerevisiae S288C
3 reactions and 3 genes.

1. D arabinose 1 dehydrogenase  NADP (ARAB1D2), EC 1.1.1.117
   D Arabinose + Nicotinamide adenine dinucleotide phosphate → D Arabinono 1 4 lactone + H+ + Nicotinamide adenine dinucleotide phosphate - reduced  (cytosol)
   Genes: ARA1
   Rhea 21892, 21895; KEGG R01575; MetaNetX MNXR95908

2. D arabinono 1 4 lactone oxidase (ARAB14LO), EC 1.1.3.37
   D Arabinono 1 4 lactone + O2 ⇌ D erythro Ascorbate + Hydrogen peroxide  (cytosol)
   Genes: ALO1
   MetaNetX MNXR95906

3. Arabinose reductase (ARABR), EC 1.1.1.21, 1.1.1.2
   L-Arabinose + H+ + Nicotinamide adenine dinucleotide phosphate - reduced → L Arabinitol + Nicotinamide adenine dinucleotide phosphate  (cytosol)
   Genes: GRE3
   MetaNetX MNXR95911

Genes: ALO1, ARA1, GRE3